eicosenoic acid
Danio rerio, Comparative Toxicogenomics Database, MeSH C572289

Effects on cell and tissue processes:
- [propiconazole results in increased fatty acid metabolic process] which results in decreased abundance of eicosenoic acid, in Tissues (PMID 30950260)
- [propiconazole results in increased fatty acid metabolic process] which results in decreased abundance of eicosenoic acid analog, in Tissues (PMID 30950260)
